WARS1
Organism: Homo sapiens

Complexes listed under this subunit:
WARS1 x2 [PDB; PDB:2azx, PDB:1ulh, PDB:1r6t, PDB:2qui, PDB:1r6u, PDB:5ujj, PDB:5uji, PDB:2quh]